Automatic matches of the figure's words to Homo sapiens gene names (unchecked): VLDLR, ERVK-8, ERVK-10, ERVK-9, ERVK-21, ERVK-18, ERVK-25, ERVK-24, ERVK-19, SEMA6A

Caption: Schematic diagram of VLDLR-mediated viral entry and intracellular release.Viral binding modes: Direct binding (Alphavirus, Rhinovirus): Viral surface proteins interact with VLDLR, initiating receptor-mediated endocytosis. Lipoprotein-dependent pathway (hepatitis C virus (HCV)): Viruses bind to VLDL, and VLDLR facilitates viral entry through VLDL uptake. Both mechanisms depend on VLDLR-mediated endocytosis. Intracellular release mechanisms: Vesicle fusion (A, C): Genomic RNA is released via membrane fusion from late endosomes. Protein pore formation (B, Rhinovirus): Viral genetic material is released through pore formation and membrane lysis. In both cases, the acidic endosomal pH induces VLDLR conformational changes, promoting viral or lipoprotein release. By Figdraw
Paper: VLDLR: A Multifunctional receptor in diverse pathophysiological processes. Xinyu Wang, et al. Cell Commun Signal. 2026;24(NA). PMC13141332, F2
Pathway figure: VLDLR-mediated viral entry and intracellular release
